Ortholog: oplophorus-luciferin 2-monooxygenase catalytic subunit
KEGG ortholog K21823
EC: 1.13.12.13

[Functional classification]
KEGG Orthology (KO) > Not Included in Pathway or Brite > Unclassified: metabolism > Enzymes with EC numbers
Enzymes > 1. Oxidoreductases > 1.13  Acting on single donors with incorporation of molecular oxygen (oxygenases) > 1.13.12  With incorporation of one atom of oxygen (internal monooxygenases or internal mixed-function oxidases) > 1.13.12.13  Oplophorus-luciferin 2-monooxygenase

[Cross-references]
GO: 0033756

[References]
Inouye S et al. Secretional luciferase of the luminous shrimp Oplophorus gracilirostris: cDNA cloning of a novel imidazopyrazinone luciferase(1). FEBS Lett 481:19-25 (2000) doi:10.1016/S0014-5793(00)01963-3
